Proposed model illustrating the mechanism of RPRD1A stabilizes NRF2
RPRD1A stabilizes NRF2 and aggravates HCC progression through competing with p62 for TRIM21 binding. Xiaofan Feng, et al. Cell Death Dis. 2022 Jan;13(1):6. PMC8683478, F7

Under normal conditions, Keap1 interacts with NRF2 and ubiquitinates it to degrade via the ubiquitin-proteasome pathway. In response to oxidative stress, RPRD1A competes with p62 to bind TRIM21 and inhibits ubiquitination of p62 by TRIM21. The process releases p62 and causes its self-oligomerization, leading to the segregation and degradation of Keap1, which frees and stabilizes NRF2. Then, NRF2 translocates to the nucleus where it binds the antioxidant response element (ARE) and activates the transcription of antioxidant genes.

Automatic matches of the figure's words to Homo sapiens gene names (unchecked): KEAP1, GABPA, NFE2L2, TRIM21, GTF2H1, SQSTM1, KHDRBS1, NUP62, DCTN4
